MNXR150803: reaction in the MetaNetX namespace

Reaction: 13-desoxypaxilline (MNXM1100319) + NADP(+) (MNXM5) + 2 H2O (WATER) = beta-10-hydroxy-12-demethyl-11,12-dehydropaspaline (MNXM1100323) + H(+) (MNXM1) + O2 (MNXM735438) + NADPH (MNXM738702)
Mass and charge balanced.
Compounds:
- 13-desoxypaxilline (MNXM1100319; chebi:187070), C27H33NO3, charge 0, SMILES CC(C)(O)[C@H]1O[C@H]2CC[C@@]3(C)[C@@H](CC[C@H]4CC5=C(NC6=C5C=CC=C6)[C@@]43C)C2=CC1=O
- NADP(+) (MNXM5; chebi:58349), C21H25N7O17P3, charge -3, SMILES NC(=O)C1=CC=C[N+]([C@@H]2O[C@H](COP(=O)([O-])OP(=O)([O-])OC[C@H]3O[C@@H](N4C=NC5=C4N=CN=C5N)[C@H](OP(=O)([O-])[O-])[C@@H]3O)[C@@H](O)[C@H]2O)=C1
- H2O (WATER; mnx:WATER), H2O, charge 0, SMILES [H]O[H]
- beta-10-hydroxy-12-demethyl-11,12-dehydropaspaline (MNXM1100323; chebi:181929), C27H35NO3, charge 0, SMILES CC(C)(O)[C@H]1O[C@H]2CC[C@@]3(C)[C@@H](CC[C@H]4CC5=C(NC6=C5C=CC=C6)[C@@]43C)C2=C[C@H]1O
- H(+) (MNXM1; mnx:PROTON), H, charge 1, SMILES [H+]
- O2 (MNXM735438; chebi:15379), O2, charge 0, SMILES O=O
- NADPH (MNXM738702; chebi:57783), C21H26N7O17P3, charge -4, SMILES NC(=O)C1=CN([C@@H]2O[C@H](COP(=O)([O-])OP(=O)([O-])OC[C@H]3O[C@@H](N4C=NC5=C4N=CN=C5N)[C@H](OP(=O)([O-])[O-])[C@@H]3O)[C@@H](O)[C@H]2O)C=CC1
EC numbers: 1.14.13.-

The same reaction in each source database:
- KEGG R10358: beta-PC-M6 + Oxygen + NADPH + H+ <=> 13-Desoxypaxilline + NADP+ + 2 H2O
- ModelSEED rxn40179: NADPH + O2 + H+ + beta-PC-M6 = 2 H2O + NADP + 13-Desoxypaxilline
